# MalR regulon

Organism: Shewanella sp ANA-3
Source: RegPrecise 3
Regulator type: Transcription factor
Regulation mode: repressor
Size: 8 genes in 4 operons
Method: comparative genomics reconstruction; positions are relative to the first gene's start codon

Regulated operons:
- omp(Mal)-susA-amy2. Sites: CCTGCATACGTATGCAAA at -353 (score 6.2); ATTGAATACGTATGCACA at -204 (score 6.1). Genes: omp(Mal) (Shewana3_2312): Predicted maltose-specific TonB-dependent receptor; susA (Shewana3_2313): Neopullulanase (EC 3.2.1.135); amy2 (Shewana3_2314): Alpha-amylase (EC 3.2.1.1).
- malZ-glcP. Sites: TGTGCATACGTATTCAAT at -312 (score 6.1); TTTGCATACGTATGCAGG at -163 (score 6.2). Genes: malZ (Shewana3_2311): Maltodextrin glucosidase (EC 3.2.1.20); glcP (Shewana3_2310): Predicted glucose transporter in maltodextrin utilization gene cluster.
- susB. Site: GGTGAATACGTATGCAAA at -90 (score 6). Genes: susB (Shewana3_1931): Alpha-glucosidase (EC 3.2.1.20).
- malT-cga. Site: GATGAATACGTATGTAAG at -377 (score 5.6). Genes: malT (Shewana3_1925): Predicted maltose transporter MalT; cga (Shewana3_1924): Glucoamylase (EC 3.2.1.3).

Biological process: Maltodextrin utilization
Effector: Maltose
Regulator family: LacI
Regulator locus tag: Shewana3_2252
Regulog: MalR - Shewanellaceae
